manganese phosphate
Rattus norvegicus, Comparative Toxicogenomics Database, MeSH C406182

Manganese phosphate results in decreased expression of mRNA:
- Mt1a (PMID 12387356)

Effects on cell and tissue processes:
- [manganese sulfate co-treated with manganese phosphate] results in increased neuron death, in Globus Pallidus (PMID 16865682)
- [manganese sulfate co-treated with manganese phosphate] results in increased neuron death, in Neostriatum (PMID 16865682)
